MNXR136814: 5-methyltetrahydropteroyltri-l-glutamate synthesis

Reaction: NADH (MNXM10) + tetrahydropteroyltri-L-glutamate (MNXM1103841) + H(+) (MNXM1) + L-serine (MNXM737787) = glycine (MNXM29) + 5-methyltetrahydropteroyltri-L-glutamate (MNXM733156) + NAD(+) (MNXM8) + H2O (WATER)
Mass and charge balanced.
Compounds:
- NADH (MNXM10; chebi:57945), C21H27N7O14P2, charge -2, SMILES NC(=O)C1=CN([C@@H]2O[C@H](COP(=O)([O-])OP(=O)([O-])OC[C@H]3O[C@@H](N4C=NC5=C4N=CN=C5N)[C@H](O)[C@@H]3O)[C@@H](O)[C@H]2O)C=CC1
- tetrahydropteroyltri-L-glutamate (MNXM1103841; chebi:58140), C29H33N9O12, charge -4, SMILES NC1=NC2=C(N[C@@H](CNC3=CC=C(C(=O)N[C@@H](CCC(=O)N[C@@H](CCC(=O)N[C@@H](CCC(=O)[O-])C(=O)[O-])C(=O)[O-])C(=O)[O-])C=C3)CN2)C(=O)N1
- H(+) (MNXM1; mnx:PROTON), H, charge 1, SMILES [H+]
- L-serine (MNXM737787; chebi:33384), C3H7NO3, charge 0, SMILES [NH3+][C@@H](CO)C(=O)[O-]
- glycine (MNXM29; chebi:57305), C2H5NO2, charge 0, SMILES [NH3+]CC(=O)[O-]
- 5-methyltetrahydropteroyltri-L-glutamate (MNXM733156; chebi:58207), C30H35N9O12, charge -4, SMILES CN1C2=C(N=C(N)NC2=O)NC[C@@H]1CNC1=CC=C(C(=O)N[C@@H](CCC(=O)N[C@@H](CCC(=O)N[C@@H](CCC(=O)[O-])C(=O)[O-])C(=O)[O-])C(=O)[O-])C=C1
- NAD(+) (MNXM8; chebi:57540), C21H26N7O14P2, charge -1, SMILES NC(=O)C1=CC=C[N+]([C@@H]2O[C@H](COP(=O)([O-])OP(=O)([O-])OC[C@H]3O[C@@H](N4C=NC5=C4N=CN=C5N)[C@H](O)[C@@H]3O)[C@@H](O)[C@H]2O)=C1
- H2O (WATER; mnx:WATER), H2O, charge 0, SMILES [H]O[H]

The same reaction in each source database:
- ModelSEED rxn12215 (5-methyltetrahydropteroyltri-l-glutamate synthesis; CPD-1301-ACTIVATION-RXN): NADH + L-Serine + H+ + Tetrahydropteroyltri-L-glutamate = H2O + NAD + Glycine + 5-Methyltetrahydropteroyltri-L-glutamate
